Relations of Homo sapiens GLO1 in PathBank, through Pathway Commons
Pathway Commons derived these pairs by rule from the database's reactions. Any PMIDs belong to those reactions, and may not test the pair.

GLO1 catalyses a step that follows the step catalysed by GSS [PMID 7646467, 7684374, 8449929, 9705294, 10369661].
GLO1 catalyses a step that precedes the step catalysed by GPX1; GSTM1; GSTP1; GSTT1.